Thiamine diphosphate biosynthesis in Myxococcus xanthus (strain DK1622)

Class: Cofactor biosynthesis

Member: Phosphomethylpyrimidine synthase, gene thiC (MXAN_4235), UniProt Q1D4L3, EC 4.1.99.17
  5-amino-1-(5-phospho-beta-D-ribosyl)imidazole + S-adenosyl-L-methionine = 4-amino-2-methyl-5-(phosphooxymethyl)pyrimidine + CO + 5'-deoxyadenosine + formate + L-methionine + 3 H(+) [RHEA:24840]
  Cofactors: [4Fe-4S] cluster
  Function: Catalyzes the synthesis of the hydroxymethylpyrimidine phosphate (HMP-P) moiety of thiamine from aminoimidazole ribotide (AIR) in a radical S-adenosyl-L-methionine (SAM)-dependent reaction.
  Evidence for the pathway: by sequence model
Member: Thiazole synthase, gene thiG (MXAN_3268), UniProt Q1D7A6, EC 2.8.1.10
  [ThiS sulfur-carrier protein]-C-terminal-Gly-aminoethanethioate + 2-iminoacetate + 1-deoxy-D-xylulose 5-phosphate = [ThiS sulfur-carrier protein]-C-terminal Gly-Gly + 2-[(2R,5Z)-2-carboxy-4-methylthiazol-5(2H)-ylidene]ethyl phosphate + 2 H2O + H(+) [RHEA:26297]
  Location: Cytoplasm
  Function: Catalyzes the rearrangement of 1-deoxy-D-xylulose 5-phosphate (DXP) to produce the thiazole phosphate moiety of thiamine. Sulfur is provided by the thiocarboxylate moiety of the carrier protein ThiS. In vitro, sulfur can be provided by H(2)S.
  Evidence for the pathway: by sequence model

Sub-pathway: thiamine phosphate from 4-amino-2-methyl-5-diphosphomethylpyrimidine and 4-methyl-5-(2-phosphoethyl)-thiazole
Step 1 of 1: Thiamine-phosphate synthase, gene thiE (MXAN_5087), UniProt Q1D282, EC 2.5.1.3
  2-[(2R,5Z)-2-carboxy-4-methylthiazol-5(2H)-ylidene]ethyl phosphate + 4-amino-2-methyl-5-(diphosphooxymethyl)pyrimidine + 2 H(+) = thiamine phosphate + CO2 + diphosphate [RHEA:47844]
  2-(2-carboxy-4-methylthiazol-5-yl)ethyl phosphate + 4-amino-2-methyl-5-(diphosphooxymethyl)pyrimidine + 2 H(+) = thiamine phosphate + CO2 + diphosphate [RHEA:47848]
  4-methyl-5-(2-phosphooxyethyl)-thiazole + 4-amino-2-methyl-5-(diphosphooxymethyl)pyrimidine + H(+) = thiamine phosphate + diphosphate [RHEA:22328]
  Cofactors: Mg(2+)
  Evidence for the pathway: by sequence model
